Text mining of the figure suggests these Homo sapiens genes: LAT, CAT, FAS, SIRT3

Caption: a | The kidney is exposed to hypoxia under both physiological and pathological circumstances, such as in acute kidney injury (AKI) and chronic kidney disease (CKD). b | Endothelial cells (ECs) adapt to hypoxia by stabilizing and activating the transcription factor hypoxia inducible factor (HIF) through the direct effects of low O2 levels, the release of ATP and downstream activation of the adenosine A2a receptors, the production of NADPH-derived and oxidative phosphorylation (OXPHOS)-derived reactive oxygen species (ROS), and as a consequence of sirtuin 3 (SIRT3) activation and the upregulation or activation of fatty acid synthase (FAS) (left panel). Exposure to hypoxia affects the metabolism of ECs by enhancing anaerobic metabolism and fatty acid biosynthesis while repressing aerobic metabolism (OXPHOS). Levels of the metalloenzyme arginase II are increased whereas arginine uptake is repressed, leading to low intracellular arginine availability, which results in endothelial nitric oxide synthase (eNOS) uncoupling and the production of ROS (central panel). ECs counteract ROS produced as a result of the exposure to hypoxia by activating a SIRT3–forkhead box 3 (FOXO3)-dependent antioxidant gene expression pathway (right panel). CAT, cationic amino acid transporter; endoMT, endothelial-to-mesenchymal transition; GLUT, glucose transporter; LAT, large neutral amino acid transporter.
Paper: Phenotypic diversity and metabolic specialization of renal endothelial cells. Sébastien J. Dumas, et al. Nat Rev Nephrol. 2021 Mar 25 :1-24. PMC7993417, F4
Pathway figure: Phenotypic diversity and metabolic specialization of renal endothelial cells
